Pathway figure: ER stress-mediated regulation of tumor cell metabolism
Paper: Endoplasmic Reticulum Stress in Cancer Progression: A Comprehensive Review of Its Role and Mechanisms. Xin Yu, et al. Int J Med Sci. 2025;22(16). PMC12595437, F3
Candidate Homo sapiens genes, from OCR of the figure and alias matching: FASN, ACLY, XBP1, TXNIP, ATF6, INSIG1, EIF2A, ATF4, SLC1A5

Caption: ER stress-mediated regulation of tumor cell metabolism. ER stress reprograms cellular metabolism to support tumor growth through the three canonical pathways of the UPR, initiated by the sensors PERK, IRE1α, and ATF6. Upon activation, the PERK pathway phosphorylates eIF2α, which enhances the translation of HIF-1α and c-MYC to drive glycolysis, and activates transcription factor ATF4 to promote glutamine metabolism by upregulating genes such as SLC1A5, ASNS, and GLS1. Concurrently, the IRE1α pathway, through the splicing of XBP1 mRNA to its active form XBP1s, upregulates genes involved in both lipid metabolism (SCD1, FASN, ACLY) and glycolysis (PKM2), while also suppressing the glycolysis inhibitor TXNIP. The ATF6 pathway contributes by activating the transcription factor SREBP to further promote lipid synthesis. Collectively, these ER stress signaling networks converge to regulate glycolysis, lipid metabolism, and glutamine metabolism, highlighting the critical role of the UPR in sustaining the metabolic demands of cancer cells
